# geranylgeranyl diphosphate-lyase (fusicocca-2,10(14)-diene-forming)
KEGG reaction R09123

[Equation]
Geranylgeranyl diphosphate <=> Fusicocca-2,10(14)-diene + Diphosphate

[Compounds]
* Diphosphate (C00013, H4P2O7)
* Geranylgeranyl diphosphate (C00353, C20H36O7P2)
* Fusicocca-2,10(14)-diene (C18229, C20H32)

[Substrate-product pairs]
* Geranylgeranyl diphosphate / Fusicocca-2,10(14)-diene (RC02781)

[Pathways]
* Diterpenoid biosynthesis (map00904)
* Biosynthesis of secondary metabolites (map01110)

[Enzymes]
* fusicocca-2,10(14)-diene synthase (EC 4.2.3.43)

[Orthologs]
* fusicocca-2,10(14)-diene synthase (PADC4, K14047)

[Cross-references]
* RHEA: 26248
